Equation: trans,octa-cis-decaprenylphospho-beta-D-ribofuranose 5-phosphate + H2O = trans,octa-cis-decaprenylphospho-beta-D-ribofuranose + phosphate
Left side:
- trans,octa-cis-decaprenylphospho-beta-D-ribofuranose 5-phosphate [trans,octacis-decaprenylphospho-β-D-ribofuranose 5-phosphate(3−)]: CHEBI:66937; formula C55H89O11P2, charge -3; SMILES CC(C)=CCC/C(C)=C/CC/C(C)=C\CC/C(C)=C\CC/C(C)=C\CC/C(C)=C\CC/C(C)=C\CC/C(C)=C\CC/C(C)=C\CC/C(C)=C\COP(=O)([O-])O[C@@H]1O[C@H](COP(=O)([O-])[O-])[C@@H](O)[C@H]1O
- H2O [water]: CHEBI:15377; formula H2O, charge 0; SMILES O
Right side:
- trans,octa-cis-decaprenylphospho-beta-D-ribofuranose [trans,octacis-decaprenylphospho-β-D-ribofuranose(1−)]: CHEBI:66881; formula C55H90O8P, charge -1; SMILES CC(C)=CCC/C(C)=C/CC/C(C)=C\CC/C(C)=C\CC/C(C)=C\CC/C(C)=C\CC/C(C)=C\CC/C(C)=C\CC/C(C)=C\CC/C(C)=C\COP(=O)([O-])O[C@@H]1O[C@H](CO)[C@@H](O)[C@H]1O
- phosphate [hydrogenphosphate]: CHEBI:43474; formula HO4P, charge -2; SMILES O=P([O-])([O-])O
Reaction SMILES (left to right): CC(C)=CCC/C(C)=C/CC/C(C)=C\CC/C(C)=C\CC/C(C)=C\CC/C(C)=C\CC/C(C)=C\CC/C(C)=C\CC/C(C)=C\CC/C(C)=C\COP(=O)([O-])O[C@@H]1O[C@H](COP(=O)([O-])[O-])[C@@H](O)[C@H]1O.[H]O[H]>>CC(C)=CCC/C(C)=C/CC/C(C)=C\CC/C(C)=C\CC/C(C)=C\CC/C(C)=C\CC/C(C)=C\CC/C(C)=C\CC/C(C)=C\CC/C(C)=C\COP(=O)([O-])O[C@@H]1O[C@H](CO)[C@@H](O)[C@H]1O.O=P([O-])([O-])O
Status: approved, chemically balanced.

Enzymes curated in Swiss-Prot (3 proteins, 3 organisms):
- Mycolicibacterium smegmatis (strain ATCC 700084 / mc(2)155) (Mycobacterium smegmatis): MSMEG_6402 (A0R627; physiological direction left-to-right; experimental; PMID:25223716)
- Mycobacterium tuberculosis (strain ATCC 25618 / H37Rv): Rv3807c (P9WI53; physiological direction left-to-right; by similarity)
- Mycobacterium tuberculosis (strain CDC 1551 / Oshkosh): MT3914 (P9WI52; physiological direction left-to-right; by similarity)

Literature: PMID:25223716

Enzyme classification: EC 3.1.3.111, decaprenylphosphoryl-5-phosphoribose phosphatase
Cross-references: MetaCyc RXN-11079; KEGG R13371
Rhea entry RHEA:80895.
